The de novo and salvage pathways for purine nucleotide  biosynthesis
A Regulatory Role of the Bateman Domain of IMP Dehydrogenase in Adenylate  Nucleotide  Biosynthesis. Maxim Pimkin, et al. J Biol Chem. 2009 Mar 20;284(12):7960-7969. PMC2658089, F1

The de novo and salvage pathways for purine nucleotide biosynthesis. The pathway of adenosine/inosine toxicity is highlighted. Dashdot lines indicate the reversible reactions catalyzed by purine nucleoside phosphorylase (deoD); most strains employed in this study are null for the enzyme. Dashed lines indicate feedback regulation of PRPP synthetase by ADP and AMP. The gene designations are: purA, adenylosuccinate synthetase; purB, adenylosuccinate lyase; guaB, IMP dehydrogenase; guaA, GMP synthetase; deoD, purine nucleoside phosphorylase; hpt, guanine-hypoxanthine phosphoribosyltransferase; gpt, guanine phosphoribosyltransferase; gsk, guanosine-inosine kinase; apt, adenine phosphoribosyltransferase; add, adenosine deaminase; guaC, GMP reductase; prs, PRPP synthetase.

Text mining of the figure suggests these Homo sapiens genes: EMP2, PURA, PURB, BRAP, WDTC1, NT5C2, GPT, MFAP1
